Calcimycin
Luidia clathrata, Comparative Toxicogenomics Database, MeSH D000001

Effects on cell and tissue processes:
- Calcimycin results in increased calcium ion import across plasma membrane, in Oocytes (PMID 6094288)
